Organism: Salinibacter ruber (strain DSM 13855 / M31)

Sub-pathway: succinate from succinyl-CoA (ligase route)
Step 1 of 1: Succinate--CoA ligase [ADP-forming] subunit beta, gene sucC (SRU_1125), UniProt Q2S3H9, EC 6.2.1.5
  succinyl-CoA + ADP + phosphate => succinate + ATP + CoA [RHEA:17661]
  succinyl-CoA + GDP + phosphate => GTP + succinate + CoA [RHEA:22120]
  Cofactors: Mg(2+)
  Function: Succinyl-CoA synthetase functions in the citric acid cycle (TCA), coupling the hydrolysis of succinyl-CoA to the synthesis of either ATP or GTP and thus represents the only step of substrate-level phosphorylation in the TCA. The beta subunit provides nucleotide specificity of the enzyme and binds the substrate succinate, while the binding sites for coenzyme A and phosphate are found in the alpha subunit.
  Evidence for the pathway: by sequence model

Pathway: tricarboxylic acid cycle (carbohydrate metabolism) in Salinibacter ruber (strain DSM 13855 / M31).
